MNXR148439: 1-Methyladenosine ribohydrolase

Reaction: D-ribose (MNXM1108051) + 1-methyladenine (MNXM735901) = 1-methyladenosine (MNXM4237) + H2O (WATER)
Mass and charge balanced.
Compounds:
- D-ribose (MNXM1108051; chebi:47013), C5H10O5, charge 0, SMILES OC[C@H]1OC(O)[C@H](O)[C@@H]1O
- 1-methyladenine (MNXM735901; chebi:18083), C6H7N5, charge 0, SMILES CN1C=NC2=NC=NC2=C1N
- 1-methyladenosine (MNXM4237; chebi:16020), C11H15N5O4, charge 0, SMILES CN1C=NC2=C(N=CN2[C@@H]2O[C@H](CO)[C@@H](O)[C@H]2O)C1=N
- H2O (WATER; mnx:WATER), H2O, charge 0, SMILES [H]O[H]
EC numbers: 3.2.2.13 (1-methyladenosine nucleosidase)

The same reaction in each source database:
- MetaCyc 1-METHYLADENOSINE-NUCLEOSIDASE-RXN: H2O + 1-methyladenosine => D-ribofuranose + N1-methyladenine
- Rhea 12865: 1-methyladenosine + H2O = 1-methyladenine + D-ribose
- ModelSEED rxn02741 (1-Methyladenosine ribohydrolase; R03885): H2O + 1-Methyladenosine = D-Ribose + 1-Methyladenine
- ModelSEED rxn45941: H2O + 1-Methyladenosine = D-Ribose + N1-methyladenine
